Conjugation of benzoate with glycine
Signed pathway graph from Reactome. Organism: Homo sapiens.

ATP activates or gives rise to (+) AMP; PPi; Benzoyl-CoA
Benzoate activates or gives rise to (+) AMP; PPi; Benzoyl-CoA
Gly activates or gives rise to (+) Hippurate; CoA
GLYAT activates or gives rise to (+) CoA
xenobiotic/medium-chain fatty acid:CoA ligases activates or gives rise to (+) Benzoyl-CoA
CoA activates or gives rise to (+) AMP; PPi; Benzoyl-CoA
Benzoyl-CoA activates or gives rise to (+) Hippurate; CoA

Genes (1): GLYAT